Pathway figure: Carcinogenesis of Bcr-Abl in CML
Paper: Mechanisms of cardiomyopathy associated with tyrosine kinase inhibitor cancer therapeutics. Ming Hui Chen, et al. Circulation. ;118(1):84-95. PMC2735334, F1
Automatic matches of the figure's words to Homo sapiens gene names (unchecked): BCR, AKT1, BAD, BCL2

Caption: Mechanisms of carcinogenesis of Bcr-Abl in CML. Oligomerization and cross-phosphorylation (P) of Bcr-Abl fusion proteins (top) leads to constitutive activation of the Abl kinase domain. This leads (bottom) to activation of three key pro-survival pathways, STAT5 (signal transducer and activator of transcription 5), which leads to increased expression of anti-apoptotic Bcl-xL, the Raf → ERK (extracellular signal-regulated kinase, or MAP kinase) pathway, which increases expression of anti-apoptotic Bcl2, and the phosphoinositide-3 kinase → Akt pathway, a major anti-apoptotic pathway in cancer cells and cardiomyocytes, that inhibits pro-apoptotic factors FOXO3a and Bad. This culminates in potent inhibition of apoptosis in CML cells.
